Curated chemical-gene interactions, Comparative Toxicogenomics Database
Organism: Mus musculus

The compound results in increased expression of protein:
- Bad, Bak1, TNFRSF10A (PMID 31229567)

The compound results in increased phosphorylation of protein:
- Jun, Mapk8, Mapk9 (PMID 31229567)

The compound results in decreased expression of protein:
- Ccnd1, Ppp5c (PMID 31229567)

The compound results in increased expression of protein modified form:
- Casp3 (PMID 31229567)

Interactions in context:
- Acetylcysteine inhibits the reaction [the compound results in increased expression of CASP3 protein modified form] (PMID 31229567)
- JUN gene mutant form inhibits the reaction [the compound results in increased expression of CASP3 protein modified form] (PMID 31229567)
- PPP5C protein inhibits the reaction [the compound results in increased expression of CASP3 protein modified form] (PMID 31229567)
- Acetylcysteine inhibits the reaction [the compound results in increased phosphorylation of JUN protein] (PMID 31229567)
- PPP5C protein inhibits the reaction [the compound results in increased phosphorylation of JUN protein] (PMID 31229567)
- Acetylcysteine inhibits the reaction [the compound results in increased phosphorylation of MAPK8 protein] (PMID 31229567)
- PPP5C protein inhibits the reaction [the compound results in increased phosphorylation of MAPK8 protein] (PMID 31229567)
- Acetylcysteine inhibits the reaction [the compound results in increased phosphorylation of MAPK9 protein] (PMID 31229567)
- PPP5C protein inhibits the reaction [the compound results in increased phosphorylation of MAPK9 protein] (PMID 31229567)

Effects on cell and tissue processes:
- Acetylcysteine inhibits the reaction [the compound results in increased negative regulation of cell population proliferation], in Myoblasts, Skeletal, Cell Line (PMID 31229567)
- JUN gene mutant form inhibits the reaction [the compound results in increased negative regulation of cell population proliferation], in Myoblasts, Skeletal, Cell Line (PMID 31229567)
- the compound results in increased negative regulation of cell population proliferation, in Myoblasts, Skeletal, Cell Line (PMID 31229567)
- PPP5C protein inhibits the reaction [the compound results in increased negative regulation of cell population proliferation], in Myoblasts, Skeletal, Cell Line (PMID 31229567)
- pyrazolanthrone inhibits the reaction [the compound results in increased negative regulation of cell population proliferation], in Myoblasts, Skeletal, Cell Line (PMID 31229567)
- Acetylcysteine inhibits the reaction [the compound results in increased positive regulation of apoptotic process], in Myoblasts, Skeletal, Cell Line (PMID 31229567)
- JUN gene mutant form inhibits the reaction [the compound results in increased positive regulation of apoptotic process], in Myoblasts, Skeletal, Cell Line (PMID 31229567)
- the compound results in increased positive regulation of apoptotic process, in Myoblasts, Skeletal, Cell Line (PMID 31229567)
- the compound results in increased positive regulation of apoptotic process, in Muscle, Skeletal (PMID 31229567)
- PPP5C protein inhibits the reaction [the compound results in increased positive regulation of apoptotic process], in Myoblasts, Skeletal, Cell Line (PMID 31229567)
- pyrazolanthrone inhibits the reaction [the compound results in increased positive regulation of apoptotic process], in Myoblasts, Skeletal, Cell Line (PMID 31229567)
- Acetylcysteine inhibits the reaction [the compound results in increased positive regulation of reactive oxygen species biosynthetic process], in Myoblasts, Skeletal, Cell Line (PMID 31229567)
- the compound results in increased positive regulation of reactive oxygen species biosynthetic process, in Myoblasts, Skeletal, Cell Line (PMID 31229567)
- the compound results in increased positive regulation of reactive oxygen species biosynthetic process, in Muscle, Skeletal (PMID 31229567)

Compound: maduramicin (MeSH C018091)
